# YtlI regulon

Organism: Bacillus amyloliquefaciens FZB42
Source: RegPrecise 3
Regulator type: Transcription factor
Regulation mode: activator
Size: 10 genes in 2 operons
Method: comparative genomics reconstruction; positions are relative to the first gene's start codon

Regulated operons:
Operon ytlI
  Sites: ATCAAAAAAAgTAAA at -36 (score 1.6); tTCAAgAAAATTAAT at -14 (score 2.4)
  ytlI (RBAM_030860): Transcriptional regulator YtlI, LysR family
Operon ytmI-tcyJ-tcyK-tcyL-tcyM-tcyN-ytmO-ytnI-ytnJ
  Sites: ATTAATTTTCTTGAA at -129 (score 5.4); TTTACTTTTTTTGAT at -107 (score 5.8)
  ytmI (RBAM_030850): Putative N-acetyltransferase
  tcyJ (RBAM_030840): L-cystine ABC transporter binding lipoprotein
  tcyK (RBAM_030830): L-cystine ABC transporter binding lipoprotein
  tcyL (RBAM_030820): L-cystine ABC transporter (permease)
  tcyM (RBAM_030810): L-cystine ABC transporter (permease)
  tcyN (RBAM_030800): L-cystine ABC transporter (ATP-binding protein)
  ytmO (RBAM_030790): Putative monooxygenase
  ytnI (RBAM_030780): Putative redoxin
  ytnJ (RBAM_030770): Putative monooxygenase

Biological process: L-cystine transporter
Regulator family: LysR
Regulator locus tag: RBAM_030860
Regulog: YtlI - Bacillales
